SOX2
Organism: Homo sapiens
Identifier: P48431
Protein name: Transcription factor SOX-2

Regulation collected from pathway and interaction resources:
AKT1 (RAC-alpha serine/threonine-protein kinase) activates SOX2 [BioGRID, REACH, SIGNOR, Sparser, iPTMnet; PMID 26498353, 25042802, 29384474, 30405104, 31428613, 30894683]
CDK2 (Cyclin-dependent kinase 2) activates SOX2 [PhosphoSite, REACH, RLIMS-P, SIGNOR, Sparser; PMID 19144917, 34497381, 26139602, 28901500, 32728033]
PAX6 (Paired box protein Pax-6) activates SOX2 [SPIKE; PMID 11358870, 17825048, 19666824]
CTNNB1 (Catenin beta-1) activates (majority of sources) or inhibits SOX2 [SIGNOR; PMID 24291232, 24482235]
EGFR (Epidermal growth factor receptor) activates SOX2 [PhosphoSite, REACH, SIGNOR, Sparser; PMID 31823521, 35048028]
BRCA1 (Breast cancer type 1 susceptibility protein) activates SOX2 [SPIKE; PMID 15574597]
MAPK3 (Mitogen-activated protein kinase 3) inhibits SOX2 [REACH, SIGNOR, Sparser; PMID 29556337]
NOTCH1 (Neurogenic locus notch homolog protein 1) activates SOX2 [SPIKE; PMID 17537801]
SIX3 (Homeobox protein SIX3) activates SOX2 [SPIKE; PMID 17066077]
UBR5 (E3 ubiquitin-protein ligase UBR5) inhibits SOX2 [SIGNOR; PMID 30894683]
VRK1 (Serine/threonine-protein kinase VRK1) activates SOX2 [IntAct, SIGNOR; PMID 27334688]
WWP2 (NEDD4-like E3 ubiquitin-protein ligase WWP2) inhibits SOX2 [SIGNOR; PMID 34732716]
Signalling regulators without a cited paper, each activates SOX2: AAK1, PROX1, RPS6KA2 [Wang]
Signalling regulators without a cited paper, each inhibits SOX2: SMAD1 [Wang]
POU5F1 (POU domain, class 5, transcription factor 1) induces transcription of SOX2 [ExTRI, IntAct, KEGG, NTNU.Curated, Pavlidis2021, ReMap, SIGNOR, TFactS, TRRUST, DoRothEA confidence A; PMID 12136102, 15988017, 17068183, 17324942, 20505756]
SOX2 (Transcription factor SOX-2) induces transcription of SOX2 [ExTRI, NTNU.Curated, Pavlidis2021, ReMap, TFactS, DoRothEA confidence D; PMID 12136102, 15988017, 17324942, 21987575, 24116102]
ID4 (DNA-binding protein inhibitor ID-4) induces transcription of SOX2 [SIGNOR, TRRUST; PMID 21531766, 23613880]
PAX6 (Paired box protein Pax-6) induces transcription of SOX2 [ExTRI, NTNU.Curated, Pavlidis2021, TFactS; PMID 16118513, 18287938]
SIX3 (Homeobox protein SIX3) induces transcription of SOX2 [ExTRI, NTNU.Curated; PMID 16118513, 17066077]
AR (Androgen receptor) represses transcription of SOX2 [ExTRI, NTNU.Curated; PMID 23326489]
CDX2 (Homeobox protein CDX-2) induces transcription of SOX2 [ExTRI, NTNU.Curated; PMID 21036460]
CHD8 (ATP-dependent chromatin remodeler CHD8) represses transcription of SOX2 [SIGNOR; PMID 32839322]
DACH1 (Dachshund homolog 1) represses transcription of SOX2 [NTNU.Curated; PMID 23492369]
E2F4 (Transcription factor E2F4) regulates transcription of SOX2 [HTRIdb; PMID 17531812]
EMX2 (Homeobox protein EMX2) represses transcription of SOX2 [ExTRI, NTNU.Curated; PMID 22495934]
FEZF1 (Fez family zinc finger protein 1) induces transcription of SOX2 [Pavlidis2021; PMID 29318501]
FOXM1 (Forkhead box protein M1) induces transcription of SOX2 [ExTRI, NTNU.Curated; PMID 22885335]
FOXO1 (Forkhead box protein O1) induces transcription of SOX2 [ExTRI, NTNU.Curated; PMID 21804543]
GLI2 (Transcription activator GLI2) induces transcription of SOX2 [ExTRI, GEREDB, NTNU.Curated; PMID 18927476]
HMGA2 (High mobility group protein HMGI-C) induces transcription of SOX2 [ExTRI, NTNU.Curated; PMID 24332177]
KDM2A (Lysine-specific demethylase 2A) induces transcription of SOX2 [TRRUST, DoRothEA confidence D; PMID 23872478]
KDM5B (Lysine-specific demethylase 5B) represses transcription of SOX2 [SIGNOR; PMID 31776402]
KLF4 (Krueppel-like factor 4) induces transcription of SOX2 [GEREDB, KEGG; PMID 20689077]
LEF1 (Lymphoid enhancer-binding factor 1) represses transcription of SOX2 [ExTRI, NTNU.Curated; PMID 24487391]
MSX2 (Homeobox protein MSX-2) represses transcription of SOX2 [ExTRI, NTNU.Curated; PMID 16118513]
NEUROD1 (Neurogenic differentiation factor 1) represses transcription of SOX2 [ExTRI, NTNU.Curated; PMID 23447599]
NEUROG1 (Neurogenin-1) represses transcription of SOX2 [ExTRI, NTNU.Curated; PMID 23447599]
OTX2 (Homeobox protein OTX2) represses transcription of SOX2 [ExTRI, NTNU.Curated; PMID 23145006]
POU2F1 (POU domain, class 2, transcription factor 1) induces transcription of SOX2 [ExTRI, NTNU.Curated, RegNetwork, TRED, DoRothEA confidence D; PMID 16077994]
POU3F1 (POU domain, class 3, transcription factor 1) induces transcription of SOX2 [TFactS; PMID 12136102]
POU5F1+SOX2 complex induces transcription of SOX2 [SIGNOR; PMID 31583686]
PROX1 (Prospero homeobox protein 1) induces transcription of SOX2 [ExTRI, NTNU.Curated; PMID 16118513]
RBPJ (Recombining binding protein suppressor of hairless) induces transcription of SOX2 [ExTRI, NTNU.Curated; PMID 20943920]
SALL4 (Sal-like protein 4) induces transcription of SOX2 [Pavlidis2021; PMID 25851587]
SOX4 (Transcription factor SOX-4) induces transcription of SOX2 [ExTRI, NTNU.Curated; PMID 21987575]
SOX9 (Transcription factor SOX-9) induces transcription of SOX2 [ExTRI, NTNU.Curated; PMID 16077994]
TFAP2A (Transcription factor AP-2-alpha) induces transcription of SOX2 [ExTRI, NTNU.Curated; PMID 16118513]
hsa-miR-145 targets the mRNA of SOX2 [miR2Disease, miRTarBase; PMID 19409607, 23541921, 25928322, 26681767]
hsa-miR-126 targets the mRNA of SOX2 [miRTarBase, ncRDeathDB; PMID 21304604, 24384842, 25585946]
hsa-miR-126* targets the mRNA of SOX2 [ncRDeathDB; PMID 21304604, 25585946]
hsa-miR-340-5p targets the mRNA of SOX2 [miRTarBase; PMID 22797059, 32130794]
hsa-miR-429 targets the mRNA of SOX2 [miRTarBase, ncRDeathDB; PMID 23111103, 36913084]
hsa-miR-638 targets the mRNA of SOX2 [miRTarBase; PMID 24885288, 27878280]
hsa-miR-1181 targets the mRNA of SOX2 [miRTarBase; PMID 25444909]
hsa-miR-140 targets the mRNA of SOX2 [miRTarBase; PMID 23060440]
hsa-miR-146;hsa-miR-146a targets the mRNA of SOX2 [miRTarBase; PMID 26159827]
hsa-miR-21 targets the mRNA of SOX2 [miRTarBase; PMID 26558781]
hsa-miR-34a targets the mRNA of SOX2 [miRTarBase; PMID 22020437]
hsa-miR-34b-3p targets the mRNA of SOX2 [miRTarBase; PMID 22020437]
hsa-miR-34c-3p targets the mRNA of SOX2 [miRTarBase; PMID 32586280]
hsa-miR-34c-5p targets the mRNA of SOX2 [miRTarBase; PMID 22020437]
hsa-miR-4802-3p targets the mRNA of SOX2 [ncRDeathDB; PMID 25462332]
hsa-miR-508-5p targets the mRNA of SOX2 [miRTarBase; PMID 35318304]
hsa-miR-590-3p targets the mRNA of SOX2 [miRTarBase; PMID 31781476]
hsa-miR-625 targets the mRNA of SOX2 [miRTarBase; PMID 24508466]
Phosphorylation at Ser37 by CDK2 [REACH, RLIMS-P, SIGNOR, Sparser; PMID 26139602, 28901500, 32728033]
Polyubiquitination at Lys115 by UBR5 [SIGNOR; PMID 30894683]
Phosphorylation at Thr116 by AKT1 [SIGNOR; PMID 30894683]
Phosphorylation at Thr118 by AKT1 [REACH, SIGNOR, Sparser; PMID 25042802, 29384474, 30405104, 31428613]
Phosphorylation at Ser249 by CDK2 [PhosphoSite]
Phosphorylation at Ser250 by CDK2 [PhosphoSite]
Phosphorylation at Ser251 by CDK2 [REACH, SIGNOR, Sparser; PMID 26139602, 28901500, 32728033]; MAPK3 [REACH, SIGNOR, Sparser; PMID 29556337]; PRKDC [PhosphoSite, REACH, Sparser; PMID 34193614]
Phosphorylation at Tyr277 by EGFR [PhosphoSite, REACH, SIGNOR, Sparser; PMID 31823521, 35048028]
Binding partners, no direction known: NANOGP1 [KEGG]; NANOGP8 [KEGG]; POU2F1 [HINT, HPRD; PMID 12923055, 14559893]; POU5F1 [BioGRID, HINT, HPRD; PMID 12923055, 32298395, 19736317, 25702638, 32327602]; SLC22A3 [KEGG]

Intercellular roles and location: intracellular